CBP deficiency leads to HMT-mediated epigenetic modification
Epigenetic Mechanisms of Rubinstein-Taybi Syndrome. Elizabeth Park, et al. Neuromolecular Med. ;16(1):16-24. PMC3948208, F2

CBP deficiency leads to HMT-mediated epigenetic modification. Induction of HMT such as ESET/SETDB1, a H3K9-specific methyltransferase, by CBP deficiency via a nonconventional pathway can elevate the level of H3K9me3, a histone code for gene silencing, and increase the condensation of heterochromatin. The alteration of gene transcription ultimately contributes to neuronal dysfunction. For example, H3K9me3-induced heterochromatin condensation results in the repression of CHRM1 gene and subsequent reduction of CHRM1 protein in neurons. The reduction of CHRM1 fails to respond to acetylcholine (Ach) from cholinergic interneurons and to transduce G-protein-coupled intracellular Ca2+-dependent signaling pathway. As a result, deregulation of CHRM1-dependent synaptic function may contribute to behavioral abnormality (modified from ).

Text mining of the figure suggests these Homo sapiens genes: CHRM4, CHRM2, CHRM1, CHRM5, CHRM3, ETS2, OPN1LW, SETDB1
